Lactates
Mus musculus, Comparative Toxicogenomics Database, MeSH D007773

Effects on cell and tissue processes:
- [bisphenol A results in increased positive regulation of membrane permeability] which results in increased abundance of and affects the localization of Lactates, in Colon (PMID 31394344)
